Category: ligand agonist
Organism: Homo sapiens
Source: CellChatDB, functional category of intercellular communication
Parent category: ligand regulator

Members (8):
1. FST, GPC4, PORCN, RSPO1, RSPO2, RSPO3, RSPO4, THBS1